Caption: The biotin synthetic pathway is initiated (a) by BioC-catalyzed and S-adenosyl-L-methionine (SAM) mediated methylation of malonyl-ACP. The methyl group is red. The malonyl ACP methyl ester enters the fatty acid synthetic cycle as the primer. (b) Following for two rounds of the fatty acid chain elongation cycle the resulting pimeloyl-ACP methyl ester is then (c) hydrolyzed by BioH to form pimeloyl-ACP which is a substrate for BioF to begin assembly of the biotin rings (d). Abbreviations: SAH, S-adenosyl-homocysteine; AON, 8-amino-7-oxononanoate.
Paper: Remarkable Diversity in the Enzymes Catalyzing the Last Step in Synthesis of the Pimelate Moiety of Biotin. Madelyn M. Shapiro, et al. PLoS One. 2012;7(11):e49440. PMC3494674, F1
Pathway figure: Remarkable Diversity in the Enzymes Catalyzing the Last Step in Synthesis of the Pimelate Moiety of Biotin
